ZNF607: pathway-derived functional interactions
Reactome functional interaction network. Organism: Homo sapiens.

ZNF607 is acted on by [expression control] CTCF.